Increase, cytosolic fatty acid leads to Increase, Liver steatosis
Key event relationship 1694, AOP-Wiki
Upstream event: Increase, cytosolic fatty acid
Downstream event: Increase, Liver steatosis

Part of:
- Inhibition of fatty acid beta oxidation leading to nonalcoholic steatohepatitis (NASH) (AOP 213)